SHBG (sex hormone-binding globulin)
Signalling relations curated in SPIKE. Organism: Homo sapiens.

- Upstream: HNF4G regulates (effect not stated) SHBG by transcription regulation [Selva 2005, PMID 15574421]
- Upstream: HNF4A regulates (effect not stated) SHBG by transcription regulation [Janne 1998, PMID 9852068]